Enzyme: limulus clotting factor _overbar_C_
EC 3.4.21.84
Class: Hydrolases > Acting on peptide bonds (peptidases) > Serine endopeptidases
Also called: factor C; limulus factor C

Reaction:
  Selective cleavage of -Arg103!Ser- and -Ile124!Ile- bonds in limulus clotting factor B to form factor _overbar_B_. Cleavage of -Pro-Arg! bonds in synthetic substrates

Comment:
  From the hemocyte granules of the horseshoe crabs Limulus and Tachypleus. Factor C is activated by Gram-negative bacterial lipopolysaccharides and chymotrypsin. Inhibited by antithrombin III. In peptidase family S1 (trypsin family)

Orthologs:
  limulus clotting factor C (K22079)

History:
  EC 3.4.21.84 created 1993

References:
  Nakamura T et al. Lipopolysaccharide-sensitive serine-protease zymogen (factor C) found in Limulus hemocytes. Isolation and characterization. Eur J Biochem 154:511-21 (1986) PMID:3512266
  Muta T et al. Limulus factor C. An endotoxin-sensitive serine protease zymogen with a mosaic structure of complement-like, epidermal growth factor-like, and lectin-like domains. J Biol Chem 266:6554-61 (1991) PMID:2007602
  Tokunaga F et al. Further studies on lipopolysaccharide-sensitive serine protease zymogen (factor C): its isolation from Limulus polyphemus hemocytes and identification as an intracellular zymogen activated by alpha-chymotrypsin, not by trypsin. J Biochem (Tokyo) 109:150-7 (1991) PMID:2016264
